diferric-transferrin reductase
Rhea reaction RHEA:13841

Enzyme classification: EC 1.16.1.2, diferric-transferrin reductase
Equation: Fe(II)2-[transferrin] + NAD(+) + H(+) = Fe(III)2-[transferrin] + NADH
Left side:
- Fe(II)2-[transferrin]: GENERIC:19561; reactive part Fe(2+) (CHEBI:29033, position A); reactive part Fe(2+) (CHEBI:29033, position B)
- NAD(+) [NAD(1−)]: CHEBI:57540; formula C21H26N7O14P2, charge -1; SMILES NC(=O)c1ccc[n+]([C@@H]2O[C@H](COP(=O)([O-])OP(=O)([O-])OC[C@H]3O[C@@H](n4cnc5c(N)ncnc54)[C@H](O)[C@@H]3O)[C@@H](O)[C@H]2O)c1
- H(+) [hydron]: CHEBI:15378; formula H, charge 1; SMILES [H+]
Right side:
- Fe(III)2-[transferrin]: GENERIC:14032; reactive part Fe(3+) (CHEBI:29034, position A); reactive part Fe(3+) (CHEBI:29034, position B)
- NADH [NADH(2−)]: CHEBI:57945; formula C21H27N7O14P2, charge -2; SMILES NC(=O)C1=CN([C@@H]2O[C@H](COP(=O)([O-])OP(=O)([O-])OC[C@H]3O[C@@H](n4cnc5c(N)ncnc54)[C@H](O)[C@@H]3O)[C@@H](O)[C@H]2O)C=CC1
Reaction SMILES (left to right): [Fe+2].[Fe+2].NC(=O)C1=CC=C[N+]([C@@H]2O[C@H](COP(=O)([O-])OP(=O)([O-])OC[C@H]3O[C@@H](N4C=NC5=C4N=CN=C5N)[C@H](O)[C@@H]3O)[C@@H](O)[C@H]2O)=C1.[H+]>>[Fe+3].[Fe+3].NC(=O)C1=CN([C@@H]2O[C@H](COP(=O)([O-])OP(=O)([O-])OC[C@H]3O[C@@H](N4C=NC5=C4N=CN=C5N)[C@H](O)[C@@H]3O)[C@@H](O)[C@H]2O)C=CC1
Status: approved, chemically balanced.
Gene Ontology function: GO:0047852 diferric-transferrin reductase (NAD+) activity
Cross-references: MetaCyc DIFFERIC-TRANSFERRIN-REDUCTASE-RXN; KEGG R04123

Literature: PMID:3767994
